SynGO synapse annotation of Cnih3
Organism: Mus musculus
Type: Gene Ontology causal activity model
Rationale: In CA1 pyramidal neurons, CNIH-3, together with CNIH-2, mediates the trafficking of GluA1-containing receptors to synapses. Fig. 3: "Deletion of CNIH-3 Selectively Depresses AMPAR Synaptic Transmission when Combined with CNIH-2 Deletion" Deletion of CNIH-3 alone had no effect on AMPAR- or NMDAR-eEPSCs (Figures 2A and 2B). Deletion of both CNIH-2 and CNIH-3 selectively reduced AMPAR-eEPSCs and to a greater extent than that seen in CNIH-2 KO mice (Figures 2C-2F). CNIH-2/-3 KO reduced mEPSC amplitudes (Figure 2G) to a similar extent observed in CNIH-2 KO (Figure 2G, I). However, mEPSC decay was faster in CNIH double KO neurons than CNIH-2 KO (Figures 2H and 2J). LTP was markedly reduced in CNIH-2/3 KO neurons compare to controls (Figure 2K). The effects on AMPAR-eEPSCs, mEPSC amplitudes, kinetics and LTP observed in CNIH-2/-3 KO mice phenocopied GluA1 KO. "These results suggest that CNIH-2 can compensate for the lack of CNIH-3, CNIH-2 is the dominant of the two isoforms, and CNIH-2 and CNIH-3 are both essential for synaptic AMPAR expression in the hippocampus." Fig. 4D: The deactivation of GluA2/A3/TARP g-8 complexes in HEK cells was twice as fast as GluA1/A2/TARP g-8 complexes and similar to the change in AMPAR deactivation kinetics measured in outside-out patches from CNIH-2 and CNIH-2/-3 KO CA1 pyramidal neurons. These results "indicate that the kinetic changes caused by the deletion of CNIH-2/-3 in neurons can be fully explained by the selective removal of the GluA1 subunit, leaving GluA2/A3/TARP g-8 complexes with faster kinetics.". Experimental description: From "EXPERIMENTAL PROCEDURES" Generation of Cnih2fl/fl and Cnih3fl/fl: Mice Cnih2fl/fl and Cnih3fl/fl mice were generated using standard procedures by in Genious Targeting Laboratory (Ronkonkoma, NY, USA). For Cnih2fl/fl and Cnih3fl/f mice, homologous recombination introduced loxP sites allowing for the excision of exons 2-5 and exon 4, respectively. Both lines were crossed to a FLP deleter line to remove the neomycin-resistance cassette. Electrophysiology: Acute transverse 300 mm hippocampal slices were prepared from P17-P21 mice. Cultured hippocampal slices were prepared from P6-P9 mice as previously described by Schnell et al. (2002)....
Gene products: Cnih3

Annotated activities:
1. activity of Cnih3 [PMID 23522044]
   part of: neurotransmitter receptor localization to postsynaptic specialization membrane (occurs in glutamatergic synapse (part of hippocampal formation)) [PMID 23522044]